phosphoglucomutase (alpha-D-glucose-1,6-bisphosphate-dependent)
Rhea reaction RHEA:23536

Enzyme classification: EC 5.4.2.2, phosphoglucomutase (alpha-D-glucose-1,6-bisphosphate-dependent); EC 5.4.2.5, phosphoglucomutase (glucose-cofactor)
Equation: alpha-D-glucose 1-phosphate = alpha-D-glucose 6-phosphate
Left side:
- alpha-D-glucose 1-phosphate [α-D-glucose 1-phosphate(2−)]: CHEBI:58601; formula C6H11O9P, charge -2; SMILES O=P([O-])([O-])O[C@H]1O[C@H](CO)[C@@H](O)[C@H](O)[C@H]1O
Right side:
- alpha-D-glucose 6-phosphate [α-D-glucose 6-phosphate(2−)]: CHEBI:58225; formula C6H11O9P, charge -2; SMILES O=P([O-])([O-])OC[C@H]1O[C@H](O)[C@H](O)[C@@H](O)[C@@H]1O
Reaction SMILES (left to right): O=P([O-])([O-])O[C@H]1O[C@H](CO)[C@@H](O)[C@H](O)[C@H]1O>>O=P([O-])([O-])OC[C@H]1O[C@H](O)[C@H](O)[C@@H](O)[C@@H]1O
Status: approved, chemically balanced.
Gene Ontology function: GO:0004614 phosphoglucomutase activity
Cross-references: MetaCyc RXN-16999; Reactome R-HSA-9638125.5; Reactome R-HSA-9638127.5; EcoCyc PHOSPHOGLUCMUT-RXN; MetaCyc PHOSPHOGLUCMUT-RXN; KEGG R00959
Comment: Multi-step reaction: RHEA:68748 + RHEA:68752

Enzymes curated in Swiss-Prot (64 proteins, 54 organisms):
- Arabidopsis thaliana (Mouse-ear cress): At1g23190, Probable phosphoglucomutase, cytoplasmic 1 (O49299; by similarity); PGMP, Phosphoglucomutase, chloroplastic (Q9SCY0; experimental; PMID:10759515); At1g70730, Probable phosphoglucomutase, cytoplasmic 2 (Q9SGC1; by similarity)
- Drosophila melanogaster (Fruit fly): Pgm1, Phosphoglucomutase 1 (Q9VUY9; experimental; PMID:44190)
- Entamoeba histolytica (strain ATCC 30459 / HM-1:IMSS / ABRM): PGM, Phosphoglucomutase (O15820; experimental; PMID:9497037)
- Escherichia coli (strain K12): pgm, Phosphoglucomutase (P36938; experimental; PMID:14216423)
- Homo sapiens (Human): PGM1, Phosphoglucomutase-1 (P36871; experimental; PMID:15378030, PMID:25288802); PGM2, Phosphopentomutase (Q96G03; experimental; PMID:17804405)
- Oryctolagus cuniculus (Rabbit): PGM1, Phosphoglucomutase-1 (P00949; experimental; PMID:1328221)
- Paramecium tetraurelia: pp63-2, Phosphoglucomutase-2 (O02606); pp63-1, Phosphoglucomutase-1 (P47244; experimental; PMID:9173895)
- Plasmodium falciparum (isolate 3D7): PF3D7_1017400, Phosphomannomutase (Q8IJM5; experimental; PMID:34973333)
- Pseudomonas aeruginosa (strain ATCC 15692 / DSM 22644 / CIP 104116 / JCM 14847 / LMG 12228 / 1C / PRS 101 / PAO1): algC, Phosphomannomutase/phosphoglucomutase (P26276; experimental; PMID:8050998)
- Rattus norvegicus (Rat): Pgm1, Phosphoglucomutase-1 (P38652; experimental; PMID:8224913)
- Saccharomyces cerevisiae (strain ATCC 204508 / S288c) (Baker's yeast): PGM1, Phosphoglucomutase 1 (P33401; experimental; PMID:23103740); PGM2, Phosphoglucomutase 2 (P37012; experimental; PMID:1100398, PMID:23103740, PMID:4992300)
- Thermococcus kodakarensis (strain ATCC BAA-918 / JCM 12380 / KOD1) (Pyrococcus kodakaraensis (strain KOD1)): TK1108, Phosphoglucomutase/phosphomannomutase (Q68BJ6; experimental; PMID:15342576)
- Zea mays (Maize): Phosphoglucomutase, cytoplasmic 1 (P93804; experimental; PMID:9662542); Phosphoglucomutase, cytoplasmic 2 (P93805; by similarity)
- Agrobacterium tumefaciens: pgm, Phosphoglucomutase (P39671)
- Aspergillus fumigatus (strain ATCC MYA-4609 / CBS 101355 / FGSC A1100 / Af293) (Neosartorya fumigata): pgmA, Phosphoglucomutase (Q4WY53; by similarity)
- Aspergillus nidulans (strain FGSC A4 / ATCC 38163 / CBS 112.46 / NRRL 194 / M139) (Emericella nidulans): pgmB, Phosphoglucomutase (Q9P931; by similarity)
- Aspergillus oryzae (strain ATCC 42149 / RIB 40) (Yellow koji mold): pgmA, Phosphoglucomutase (P57749; by similarity)
- Bacillus subtilis (strain 168): pgcA, Phosphoglucomutase (P18159)
- Bos taurus (Bovine): PGM1, Phosphoglucomutase-1 (Q08DP0; by similarity)
- Brassica napus (Rape): PGMP, Phosphoglucomutase, chloroplastic (Q9SMM0; by similarity)
- Bromus inermis (Smooth brome grass) (Bromopsis inermis): PGM1, Phosphoglucomutase, cytoplasmic (Q9SNX2; by similarity)
- Dictyostelium discoideum (Social amoeba): pgmA, Phosphoglucomutase-1 (Q23919); pgmB, Probable phosphoglucomutase-2 (Q54UQ2; by similarity)
- Entamoeba dispar: pgm, Phosphoglucomutase (O18719)
- Komagataeibacter xylinus (Gluconacetobacter xylinus): celB, Phosphoglucomutase (P38569)
- Macaca fascicularis (Crab-eating macaque) (Cynomolgus monkey): PGM1, Phosphoglucomutase-1 (Q4R5E4; by similarity)
- Marchantia polymorpha (Common liverwort) (Marchantia aquatica): PGM1, Phosphoglucomutase 1, chloroplastic (A0A2R6W0K6; by similarity)
- Mesembryanthemum crystallinum (Common ice plant) (Cryophytum crystallinum): PGM1, Phosphoglucomutase, cytoplasmic (P93262; by similarity)
- Mus musculus (Mouse): Pgm2, Phosphopentomutase (Q7TSV4; by similarity); Pgm1, Phosphoglucomutase-1 (Q9D0F9; by similarity)
- Neisseria gonorrhoeae: pgm, Phosphoglucomutase (P40390)
- Neisseria meningitidis serogroup A / serotype 4A (strain DSM 15465 / Z2491): pgm, Phosphoglucomutase (P57002)
- Neisseria meningitidis serogroup B (strain ATCC BAA-335 / MC58): pgm, Phosphoglucomutase (P40391)
- Pisum sativum (Garden pea) (Lathyrus oleraceus): PGMP, Phosphoglucomutase, chloroplastic (Q9SM59; by similarity); PGM1, Phosphoglucomutase, cytoplasmic (Q9SM60; by similarity)
- Pongo abelii (Sumatran orangutan) (Pongo pygmaeus abelii): PGM2, Phosphopentomutase (Q5RFI8; by similarity)
- Populus tremula (European aspen): PGM1, Phosphoglucomutase, cytoplasmic (Q9ZSQ4; by similarity)
- Pseudomonas aeruginosa (strain UCBPP-PA14): algC, Phosphomannomutase/phosphoglucomutase (Q02E40; by similarity)
- Pseudomonas putida (strain ATCC 47054 / DSM 6125 / CFBP 8728 / NCIMB 11950 / KT2440): algC, Phosphomannomutase/phosphoglucomutase (Q88C93)
- Pseudomonas syringae pv. tomato (strain ATCC BAA-871 / DC3000): algC, Phosphomannomutase/phosphoglucomutase (Q88BD4)
- Schizosaccharomyces pombe (strain 972 / ATCC 24843) (Fission yeast): SPBC32F12.10, Phosphoglucomutase (O74374; by similarity)
- Solanum tuberosum (Potato): PGM1, Phosphoglucomutase, cytoplasmic (Q9M4G4; by similarity); PGMP, Phosphoglucomutase, chloroplastic (Q9M4G5; by similarity)
- Staphylococcus aureus (strain COL): pgcA, Phosphoglucomutase (Q5HD61)
- Staphylococcus aureus (strain MRSA252): pgcA, Phosphoglucomutase (Q6GDU9)
- Staphylococcus aureus (strain MSSA476): pgcA, Phosphoglucomutase (Q6G6I3)
- Staphylococcus aureus (strain MW2): pgcA, Phosphoglucomutase (Q8NUV4)
- Staphylococcus aureus (strain Mu50 / ATCC 700699): pgcA, Phosphoglucomutase (Q99RE2)
- Staphylococcus aureus (strain N315): pgcA, Phosphoglucomutase (Q7A3K7)
- Staphylococcus aureus (strain NCTC 8325 / PS 47): pgcA, Phosphoglucomutase (Q2FVC1)
- Staphylococcus aureus (strain USA300): pgcA, Phosphoglucomutase (Q2FE11)
- Staphylococcus aureus (strain bovine RF122 / ET3-1): pgcA, Phosphoglucomutase (Q2YW66)
- Staphylococcus epidermidis (strain ATCC 12228 / FDA PCI 1200): pgcA, Phosphoglucomutase (Q8CN38)
- Staphylococcus epidermidis (strain ATCC 35984 / DSM 28319 / BCRC 17069 / CCUG 31568 / BM 3577 / RP62A): pgcA, Phosphoglucomutase (Q5HLD2)
- Staphylococcus haemolyticus (strain JCSC1435): pgcA, Phosphoglucomutase (Q4L9R5)
- Staphylococcus saprophyticus subsp. saprophyticus (strain ATCC 15305 / DSM 20229 / NCIMB 8711 / NCTC 7292 / S-41): pgcA, Phosphoglucomutase (Q49WH7)
- Xanthomonas campestris pv. campestris (strain ATCC 33913 / DSM 3586 / NCPPB 528 / LMG 568 / P 25): xanA, Phosphohexose mutases (P0C7J2)
- Xanthomonas campestris pv. campestris (strain B100): xanA, Phosphohexose mutases (B0RVK5)

Literature: PMID:21246636, PMID:23103740, PMID:8050998, PMID:14165931, PMID:15342576, PMID:14216423, PMID:17804405
